Pathway: galactose metabolism
Organism: Pyrococcus horikoshii (strain ATCC 700860 / DSM 12428 / JCM 9974 / NBRC 100139 / OT-3)

Class: Carbohydrate metabolism

Member: Galactokinase, gene galK (PH0369), UniProt O58107, EC 2.7.1.6
  alpha-D-galactose + ATP = alpha-D-galactose 1-phosphate + ADP + H(+) [RHEA:13553] PMID:16511293
  Location: Cytoplasm
  Evidence for the pathway: by sequence model
